Technetium Tc-99m sestamibi Drug Metabolism (SMP0130584, PW132252)

Organism: Homo sapiens
Category: Metabolite Pathway / Metabolic

Proteins
Solute carrier organic anion transporter family member 1B1 (SLCO1B1, Q9Y6L6)

Compounds and other labels in the diagram
Liver

Summary
Technetium Tc-99m sestamibi is a drug that is not metabolized by the human body as determined by current research and biotransformer analysis. Technetium Tc-99m sestamibi passes through the liver and is then excreted from the body mainly through the kidney.

References
PMID 29126136, PMID 10358072, PMID 10601278, PMID 10644574